1,6-anhydro-N-acetylmuramate degradation in Aliivibrio salmonicida (strain LFI1238) (Vibrio salmonicida (strain LFI1238))

Class: Amino-sugar metabolism

Member: N-acetylmuramic acid 6-phosphate etherase, gene murQ (VSAL_I1260), UniProt B6EJZ8, EC 4.2.1.126
  N-acetyl-D-muramate 6-phosphate + H2O = N-acetyl-D-glucosamine 6-phosphate + (R)-lactate [RHEA:26410]
  Function: Specifically catalyzes the cleavage of the D-lactyl ether substituent of MurNAc 6-phosphate, producing GlcNAc 6-phosphate and D-lactate. Together with AnmK, is also required for the utilization of anhydro-N-acetylmuramic acid (anhMurNAc) either imported from the medium or derived from its own cell wall murein, and thus plays a role in cell wall recycling.
  Evidence for the pathway: by sequence model
